# The Uncharacterized Archaeal/Bacterial 4 - 6 TMS Protein (UABP) Family (TC 9.B.301)

Transporter Classification Database family. Class 9: Incompletely Characterized Transport Systems; subclass 9.B: Putative transport proteins.

The Uncharacterized Archaeal 6 TMS Protein (Ar6Pr) Family These protein have about 370 - 410 aas and 6 TMSs